Organism: Shigella dysenteriae serotype 1 (strain Sd197)

Sub-pathway: UDP-4-deoxy-4-formamido-beta-L-arabinose from UDP-alpha-D-glucuronate
Step 1 of 3: Bifunctional polymyxin resistance protein ArnA, gene arnA (SDY_2451), UniProt Q32DT3, EC 2.1.2.13, 1.1.1.305
  UDP-alpha-D-glucuronate + NAD(+) = UDP-beta-L-threo-pentopyranos-4-ulose + CO2 + NADH [RHEA:24702]
  UDP-4-amino-4-deoxy-beta-L-arabinose + (6R)-10-formyltetrahydrofolate = UDP-4-deoxy-4-formamido-beta-L-arabinose + (6S)-5,6,7,8-tetrahydrofolate + H(+) [RHEA:24706]
  Evidence for the pathway: by sequence model
Step 3 of 3: Bifunctional polymyxin resistance protein ArnA, gene arnA (SDY_2451), UniProt Q32DT3, EC 2.1.2.13, 1.1.1.305
  UDP-alpha-D-glucuronate + NAD(+) = UDP-beta-L-threo-pentopyranos-4-ulose + CO2 + NADH [RHEA:24702]
  UDP-4-amino-4-deoxy-beta-L-arabinose + (6R)-10-formyltetrahydrofolate = UDP-4-deoxy-4-formamido-beta-L-arabinose + (6S)-5,6,7,8-tetrahydrofolate + H(+) [RHEA:24706]
  Evidence for the pathway: by sequence model

Pathway: UDP-4-deoxy-4-formamido-beta-L-arabinose biosynthesis (nucleotide-sugar biosynthesis) in Shigella dysenteriae serotype 1 (strain Sd197).
